Glutathione and Glutaredoxin in Redox Regulation and Cell Signaling of the Lens
Glutathione and Glutaredoxin in Redox Regulation and Cell Signaling of the Lens. Marjorie F. Lou. Antioxidants (Basel). 2022 Oct;11(10):1973. PMC9598519, F7

Possible mechanism for redox signaling-induced TTase expression. Ras, Rac, Cdc42, Rho are small GTP-binding proteins; MAPK: mitogen activated protein kinase; MAPKK: MARK kinase; MAPKKK: MAPKK kinase; Raf-1-MEK 1,2-ERK1,2 represents the mitogenic pathway; MEKK 1,3-MEK 4,7-JNK/SAPK represents stress/mitogenic-pathway; TAK 1-MEK 3,6-p38 represents stress-associated pathway; AP-1 represents the transcription factor consists of c-Jun and c-fos heterodimer; ref-1 represents the redox sensor for AP-1; httase: human thioltransferase gene and TTase: thioltransferase. Reprinted with permission from Lou, PRER (2003); Copyright Elsevier 2003 [].
